A compound

Properties
* Formula: C164H256O68S2. 2Na
* Exact mass: 3423.5811
* Mol weight: 3425.85

Classification
* Natural toxins > Marine biotoxins > Ciguatera fish poisoning; CFP > Cyclic polyethers

The compound described above: Maitotoxin
KEGG compound C16854

Cross-references
* CAS: 59392-53-9
* PubChem: 135626061
